Stressor binding PPAR isoforms
Key event 2226, AOP-Wiki

Level of organisation: Molecular
Cell type: eukaryotic cell
Organ: liver
Component: process receptor binding (GO:0005102), action occurrence
Downstream events: Disrupted PPAR isoform nuclear signaling
Taxa (evidence): Vertebrates (high)
Life stages: Embryo (moderate), Juvenile (high), Adult, reproductively mature (high)
Sex: Male (high), Female (moderate)

Part of:
- Xenobiotic binding to peroxisome proliferator-activated receptors (PPARs) causes dysregulation of lipid metabolism leading to liver steatosis (AOP 529, as molecular initiating event)

How it works:
Both natural and synthetic ligands can interact with all 3 main PPAR isoforms with unsaturated fatty acids and other lipid-derived molecules being the primary natural ligands the PPAR isoforms (Ferré 2004). This Key Event describes the binding of stressor ligands to the PPAR isoforms with either agonist or antagonist interactions. Numerous studies have shown the ability of synthetic ligands to bind the ligand binding domains of the PPAR isoforms (α, β/δ, γ). Some of these synthetic ligands can be PPAR isoform specific whereas others, like bezafibrate, can bind and activate all 3 main PPAR isoforms (Grygiel-Górniak 2014). Specifically, the prototypical stressor, PFOS, has been shown to bind the three PPAR isoforms with varying degrees of affinity through in vitro ligand binding assays (Vanden Heuvel et al. 2006; Takacs and Abbot 2007; Wolf et al. 2008; Behr et al. 2020; Evans et al. 2022; Sun et al. 2023) as well as through computational binding/docking analyses (Li et al. 2018; Yi et al. 2019; Almedia et al. 2021; Garoche et al. 2021; Khazee et al. 2021; Huang et al. 2022b; Wang et al. 2022a, Wang et al. 2022b; Kowalska et al. 2023).

How it is measured or detected:
Nuclear signaling assays, affinity assays, x-ray crystallography, and in silico analyses can all be used to assess the affinity and location of binding by known or potential ligands to the PPAR isoforms (Vanden Heuvel et al. 2006; Takacs and Abbot 2007; Capelli et al. 2016; Rajapaksha et al. 2017; Li et al. 2018; Behr et al. 2020; Almedia et al. 2021; Garoche et al. 2021; Evans et al. 2022; Sun et al. 2023). In silico analyses are a powerful screening tool to determine if a molecule of interest may be able to bind to one or more of the PPAR isoforms; however, confirmation of binding location should be done via x-ray crystallography. Nuclear signaling assays can be used to determine if a potential ligand of interest acts as an agonists or antagonists. A comprehensive example of in silico primary analyses coupled with confirmation steps using cell-based report assays and x-ray crystallography for PPAR isoforms can be found in Capelli et al. (2016).

Taxonomic applicability:
The conservation of PPAR molecular structure and function among vertebrates (Gust et al 2020) indicates this key event is likely to be conserved among this broad phylogenetic group. Furthermore, PPAR isoforms play a crucial role in lipid metabolism across representative vertebrate species. However, given that species to species variation does exist in structure and specific function, it is important to exercise care when looking to extrapolate across species.

References:
Almeida, N.M., Eken, Y. and Wilson, A.K., 2021. Binding of per-and polyfluoro-alkyl substances to peroxisome proliferator-activated receptor gamma. ACS omega, 6(23), pp.15103-15114.
Behr, A.C., Plinsch, C., Braeuning, A. and Buhrke, T., 2020. Activation of human nuclear receptors by perfluoroalkylated substances (PFAS). Toxicology in Vitro, 62, p.104700.
Capelli, D., Cerchia, C., Montanari, R., Loiodice, F., Tortorella, P., Laghezza, A., Cervoni, L., Pochetti, G. and Lavecchia, A., 2016. Structural basis for PPAR partial or full activation revealed by a novel ligand binding mode. Scientific reports, 6(1), p.34792.
Evans, N., Conley, J.M., Cardon, M., Hartig, P., Medlock-Kakaley, E. and Gray Jr, L.E., 2022. In vitro activity of a panel of per-and polyfluoroalkyl substances (PFAS), fatty acids, and pharmaceuticals in peroxisome proliferator-activated receptor (PPAR) alpha, PPAR gamma, and estrogen receptor assays. Toxicology and Applied Pharmacology, 449, p.116136.
Ferré, P., 2004. The biology of peroxisome proliferator-activated receptors: relationship with lipid metabolism and insulin sensitivity. Diabetes, 53(suppl_1), pp.S43-S50.
Garoche, C., Boulahtouf, A., Grimaldi, M., Chiavarina, B., Toporova, L., den Broeder, M.J., Legler, J., Bourguet, W. and Balaguer, P., 2021. Interspecies Differences in Activation of Peroxisome Proliferator-Activated Receptor γ by Pharmaceutical and Environmental Chemicals. Environmental Science & Technology, 55(24), pp.16489-16501.
Grygiel-Górniak, B., 2014. Peroxisome proliferator-activated receptors and their ligands: nutritional and clinical implications-a review. Nutrition journal, 13, pp.1-10.
Gust, K.A., Ji, Q., Luo, X., 2020. Example of Adverse Outcome Pathway Concept Enabling Genome-to-Phenome Discovery in Toxicology. Integr. Comp. Biol. 60, 375-384.
Huang, J., Wang, Q., Liu, S., Lai, H. and Tu, W., 2022. Comparative chronic toxicities of PFOS and its novel alternatives on the immune system associated with intestinal microbiota dysbiosis in adult zebrafish. Journal of Hazardous Materials, 425, p.127950.
Khazaee, M., Christie, E., Cheng, W., Michalsen, M., Field, J. and Ng, C., 2021. Perfluoroalkyl acid binding with peroxisome proliferator-activated receptors α, γ, and δ, and fatty acid binding proteins by equilibrium dialysis with a comparison of methods. Toxics, 9(3), p.45.
Kowalska, D., Sosnowska, A., Bulawska, N., Stępnik, M., Besselink, H., Behnisch, P. and Puzyn, T., 2023. How the Structure of Per-and Polyfluoroalkyl Substances (PFAS) Influences Their Binding Potency to the Peroxisome Proliferator-Activated and Thyroid Hormone Receptors—An In Silico Screening Study. Molecules, 28(2), p.479.
Li, C.H., Ren, X.M., Ruan, T., Cao, L.Y., Xin, Y., Guo, L.H. and Jiang, G., 2018. Chlorinated polyfluorinated ether sulfonates exhibit higher activity toward peroxisome proliferator-activated receptors signaling pathways than perfluorooctanesulfonate. Environmental science & technology, 52(5), pp.3232-3239.
Rajapaksha, H., Bhatia, H., Wegener, K., Petrovsky, N. and Bruning, J.B., 2017. X-ray crystal structure of rivoglitazone bound to PPARγ and PPAR subtype selectivity of TZDs. Biochimica et Biophysica Acta (BBA)-General Subjects, 1861(8), pp.1981-1991.
Sun, X., Xie, Y., Zhang, X., Song, J. and Wu, Y., 2023. Estimation of Per-and Polyfluorinated Alkyl Substance Induction Equivalency Factors for Humpback Dolphins by Transactivation Potencies of Peroxisome Proliferator-Activated Receptors. Environmental Science & Technology, 57(9), pp.3713-3721.
Takacs, M.L. and Abbott, B.D., 2007. Activation of mouse and human peroxisome proliferator–activated receptors (α, β/δ, γ) by perfluorooctanoic acid and perfluorooctane sulfonate. Toxicological Sciences, 95(1), pp.108-117.
Vanden Heuvel, J.P., Thompson, J.T., Frame, S.R. and Gillies, P.J., 2006. Differential activation of nuclear receptors by perfluorinated fatty acid analogs and natural fatty acids: a comparison of human, mouse, and rat peroxisome proliferator-activated receptor-α,-β, and-γ, liver X receptor-β, and retinoid X receptor-α. Toxicological Sciences, 92(2), pp.476-489.
Wang, Q., Huang, J., Liu, S., Wang, C., Jin, Y., Lai, H. and Tu, W., 2022a. Aberrant hepatic lipid metabolism associated with gut microbiota dysbiosis triggers hepatotoxicity of novel PFOS alternatives in adult zebrafish. Environment International, 166, p.107351.
Wang, P., Liu, D., Yan, S., Cui, J., Liang, Y. and Ren, S., 2022b. Adverse effects of perfluorooctane sulfonate on the liver and relevant mechanisms. Toxics, 10(5), p.265.
Wolf, C.J., Takacs, M.L., Schmid, J.E., Lau, C. and Abbott, B.D., 2008. Activation of mouse and human peroxisome proliferator− activated receptor alpha by perfluoroalkyl acids of different functional groups and chain lengths. Toxicological Sciences, 106(1), pp.162-171.
Yi, S., Chen, P., Yang, L. and Zhu, L., 2019. Probing the hepatotoxicity mechanisms of novel chlorinated polyfluoroalkyl sulfonates to zebrafish larvae: Implication of structural specificity. Environment international, 133, p.105262.